N(6)-(D-ribulosyl)-L-lysine + ATP = N(6)-(3-O-phospho-D-ribulosyl)-L-lysine + ADP + H(+)
Rhea reaction RHEA:61400

Participants:
- N(6)-(D-ribulosyl)-L-lysine [N6-(D-ribulosyl)-L-lysinium zwitterion]: CHEBI:144590; formula C11H23N2O6, charge 1; SMILES [NH3+][C@@H](CCCC[NH2+]CC(=O)[C@H](O)[C@H](O)CO)C(=O)[O-]
- ATP [ATP(4−)]: CHEBI:30616; formula C10H12N5O13P3, charge -4; SMILES Nc1ncnc2c1ncn2[C@@H]1O[C@H](COP(=O)([O-])OP(=O)([O-])OP(=O)([O-])[O-])[C@@H](O)[C@H]1O
- N(6)-(3-O-phospho-D-ribulosyl)-L-lysine [N6-(3-O-phospho-D-ribulosyl)-L-lysinium zwitterion]: CHEBI:144611; formula C11H22N2O9P, charge -1; SMILES [NH3+][C@@H](CCCC[NH2+]CC(=O)[C@H](OP(=O)([O-])[O-])[C@H](O)CO)C(=O)[O-]
- ADP [ADP(3−)]: CHEBI:456216; formula C10H12N5O10P2, charge -3; SMILES Nc1ncnc2c1ncn2[C@@H]1O[C@H](COP(=O)([O-])OP(=O)([O-])[O-])[C@@H](O)[C@H]1O
- H(+) [hydron]: CHEBI:15378; formula H, charge 1; SMILES [H+]
Reaction SMILES (left to right): [NH3+][C@@H](CCCC[NH2+]CC(=O)[C@H](O)[C@H](O)CO)C(=O)[O-].NC1=NC=NC2=C1N=CN2[C@@H]1O[C@H](COP(=O)([O-])OP(=O)([O-])OP(=O)([O-])[O-])[C@@H](O)[C@H]1O>>[NH3+][C@@H](CCCC[NH2+]CC(=O)[C@H](OP(=O)([O-])[O-])[C@H](O)CO)C(=O)[O-].NC1=NC=NC2=C1N=CN2[C@@H]1O[C@H](COP(=O)([O-])OP(=O)([O-])[O-])[C@@H](O)[C@H]1O.[H+]
Status: approved, chemically balanced.

Enzymes curated in Swiss-Prot (4 proteins, 4 organisms):
- Enterococcus faecium (strain ATCC BAA-472 / TX0016 / DO): HMPREF0351_12196, Probable ketoamine kinase HMPREF0351_12196 (Q3XZZ9; physiological direction left-to-right; experimental; PMID:17681011)
- Lactiplantibacillus plantarum (strain ATCC BAA-793 / NCIMB 8826 / WCFS1) (Lactobacillus plantarum): lp_1983, Probable ketoamine kinase lp_1983 (F9UPU7; physiological direction left-to-right; experimental; PMID:17681011)
- Staphylococcus aureus (strain NCTC 8325 / PS 47): SAOUHSC_02908, Probable ketoamine kinase SAOUHSC_02908 (Q2FV31; physiological direction left-to-right; experimental; PMID:17681011)
- Thermus thermophilus (strain ATCC 27634 / DSM 579 / HB8): TTHA1179, Probable ketoamine kinase TTHA1179 (Q5SJ35; physiological direction left-to-right; experimental; PMID:17681011)

Literature: PMID:17681011
